Source: MiMeDB, the Microbial Metabolites Database

Reactions (main precursor => main product)
CL(10:0/14:0/15:1(9Z)/27:1(11Z)) => 2-MLCL(10:0/0:0/15:1(9Z)/27:1(11Z)); enzyme: Cardiolipin-specific deacylase 1, mitochondrial; found in 2 microbes, among them Saccharomyces cerevisiae, Schizosaccharomyces pombe; source RHEA
CL(10:0/14:0/15:1(9Z)/27:1(9Z)) => 2-MLCL(10:0/0:0/15:1(9Z)/27:1(9Z)); enzyme: Cardiolipin-specific deacylase 1, mitochondrial; found in 2 microbes, among them Saccharomyces cerevisiae, Schizosaccharomyces pombe; source RHEA
CL(10:0/14:0/15:1(9Z)/29:0) => 2-MLCL(10:0/0:0/15:1(9Z)/29:0); enzyme: Cardiolipin-specific deacylase 1, mitochondrial; found in 2 microbes, among them Saccharomyces cerevisiae, Schizosaccharomyces pombe; source RHEA
CL(10:0/14:0/16:0/18:0) => 2-MLCL(10:0/0:0/16:0/18:0); enzyme: Cardiolipin-specific deacylase 1, mitochondrial; found in 2 microbes, among them Saccharomyces cerevisiae, Schizosaccharomyces pombe; source RHEA
CL(10:0/14:0/16:0/20:0) => 2-MLCL(10:0/0:0/16:0/20:0); enzyme: Cardiolipin-specific deacylase 1, mitochondrial; found in 2 microbes, among them Saccharomyces cerevisiae, Schizosaccharomyces pombe; source RHEA
CL(10:0/14:0/16:0/20:1(11Z)) => 2-MLCL(10:0/0:0/16:0/20:1(11Z)); enzyme: Cardiolipin-specific deacylase 1, mitochondrial; found in 2 microbes, among them Saccharomyces cerevisiae, Schizosaccharomyces pombe; source RHEA
CL(10:0/14:0/16:0/20:1(13Z)) => 2-MLCL(10:0/0:0/16:0/20:1(13Z)); enzyme: Cardiolipin-specific deacylase 1, mitochondrial; found in 2 microbes, among them Saccharomyces cerevisiae, Schizosaccharomyces pombe; source RHEA
CL(10:0/14:0/16:0/22:0) => 2-MLCL(10:0/0:0/16:0/22:0); enzyme: Cardiolipin-specific deacylase 1, mitochondrial; found in 2 microbes, among them Saccharomyces cerevisiae, Schizosaccharomyces pombe; source RHEA
CL(10:0/14:0/16:0/22:1(11Z)) => 2-MLCL(10:0/0:0/16:0/22:1(11Z)); enzyme: Cardiolipin-specific deacylase 1, mitochondrial; found in 2 microbes, among them Saccharomyces cerevisiae, Schizosaccharomyces pombe; source RHEA
CL(10:0/14:0/16:0/22:1(9Z)) => 2-MLCL(10:0/0:0/16:0/22:1(9Z)); enzyme: Cardiolipin-specific deacylase 1, mitochondrial; found in 2 microbes, among them Saccharomyces cerevisiae, Schizosaccharomyces pombe; source RHEA
CL(10:0/14:0/16:0/24:0) => 2-MLCL(10:0/0:0/16:0/24:0); enzyme: Cardiolipin-specific deacylase 1, mitochondrial; found in 2 microbes, among them Saccharomyces cerevisiae, Schizosaccharomyces pombe; source RHEA
CL(10:0/14:0/16:0/24:1(11Z)) => 2-MLCL(10:0/0:0/16:0/24:1(11Z)); enzyme: Cardiolipin-specific deacylase 1, mitochondrial; found in 2 microbes, among them Saccharomyces cerevisiae, Schizosaccharomyces pombe; source RHEA
CL(10:0/14:0/16:0/24:1(9Z)) => 2-MLCL(10:0/0:0/16:0/24:1(9Z)); enzyme: Cardiolipin-specific deacylase 1, mitochondrial; found in 2 microbes, among them Saccharomyces cerevisiae, Schizosaccharomyces pombe; source RHEA
CL(10:0/14:0/16:0/26:0) => 2-MLCL(10:0/0:0/16:0/26:0); enzyme: Cardiolipin-specific deacylase 1, mitochondrial; found in 2 microbes, among them Saccharomyces cerevisiae, Schizosaccharomyces pombe; source RHEA
CL(10:0/14:0/16:0/26:1(11Z)) => 2-MLCL(10:0/0:0/16:0/26:1(11Z)); enzyme: Cardiolipin-specific deacylase 1, mitochondrial; found in 2 microbes, among them Saccharomyces cerevisiae, Schizosaccharomyces pombe; source RHEA
CL(10:0/14:0/16:0/28:0) => 2-MLCL(10:0/0:0/16:0/28:0); enzyme: Cardiolipin-specific deacylase 1, mitochondrial; found in 2 microbes, among them Saccharomyces cerevisiae, Schizosaccharomyces pombe; source RHEA
CL(10:0/14:0/16:0/28:1(11Z)) => 2-MLCL(10:0/0:0/16:0/28:1(11Z)); enzyme: Cardiolipin-specific deacylase 1, mitochondrial; found in 2 microbes, among them Saccharomyces cerevisiae, Schizosaccharomyces pombe; source RHEA
CL(10:0/14:0/16:0/30:0) => 2-MLCL(10:0/0:0/16:0/30:0); enzyme: Cardiolipin-specific deacylase 1, mitochondrial; found in 2 microbes, among them Saccharomyces cerevisiae, Schizosaccharomyces pombe; source RHEA
CL(10:0/14:0/16:1(11Z)/20:0) => 2-MLCL(10:0/0:0/16:1(11Z)/20:0); enzyme: Cardiolipin-specific deacylase 1, mitochondrial; found in 2 microbes, among them Saccharomyces cerevisiae, Schizosaccharomyces pombe; source RHEA
CL(10:0/14:0/16:1(11Z)/20:1(11Z)) => 2-MLCL(10:0/0:0/16:1(11Z)/20:1(11Z)); enzyme: Cardiolipin-specific deacylase 1, mitochondrial; found in 2 microbes, among them Saccharomyces cerevisiae, Schizosaccharomyces pombe; source RHEA
CL(10:0/14:0/16:1(11Z)/20:1(13Z)) => 2-MLCL(10:0/0:0/16:1(11Z)/20:1(13Z)); enzyme: Cardiolipin-specific deacylase 1, mitochondrial; found in 2 microbes, among them Saccharomyces cerevisiae, Schizosaccharomyces pombe; source RHEA
CL(10:0/14:0/16:1(11Z)/22:0) => 2-MLCL(10:0/0:0/16:1(11Z)/22:0); enzyme: Cardiolipin-specific deacylase 1, mitochondrial; found in 2 microbes, among them Saccharomyces cerevisiae, Schizosaccharomyces pombe; source RHEA
CL(10:0/14:0/16:1(11Z)/22:1(11Z)) => 2-MLCL(10:0/0:0/16:1(11Z)/22:1(11Z)); enzyme: Cardiolipin-specific deacylase 1, mitochondrial; found in 2 microbes, among them Saccharomyces cerevisiae, Schizosaccharomyces pombe; source RHEA
CL(10:0/14:0/16:1(11Z)/22:1(9Z)) => 2-MLCL(10:0/0:0/16:1(11Z)/22:1(9Z)); enzyme: Cardiolipin-specific deacylase 1, mitochondrial; found in 2 microbes, among them Saccharomyces cerevisiae, Schizosaccharomyces pombe; source RHEA
CL(10:0/14:0/16:1(11Z)/24:0) => 2-MLCL(10:0/0:0/16:1(11Z)/24:0); enzyme: Cardiolipin-specific deacylase 1, mitochondrial; found in 2 microbes, among them Saccharomyces cerevisiae, Schizosaccharomyces pombe; source RHEA
CL(10:0/14:0/16:1(11Z)/24:1(11Z)) => 2-MLCL(10:0/0:0/16:1(11Z)/24:1(11Z)); enzyme: Cardiolipin-specific deacylase 1, mitochondrial; found in 2 microbes, among them Saccharomyces cerevisiae, Schizosaccharomyces pombe; source RHEA
CL(10:0/14:0/16:1(11Z)/24:1(9Z)) => 2-MLCL(10:0/0:0/16:1(11Z)/24:1(9Z)); enzyme: Cardiolipin-specific deacylase 1, mitochondrial; found in 2 microbes, among them Saccharomyces cerevisiae, Schizosaccharomyces pombe; source RHEA
CL(10:0/14:0/16:1(11Z)/26:0) => 2-MLCL(10:0/0:0/16:1(11Z)/26:0); enzyme: Cardiolipin-specific deacylase 1, mitochondrial; found in 2 microbes, among them Saccharomyces cerevisiae, Schizosaccharomyces pombe; source RHEA
CL(10:0/14:0/16:1(11Z)/26:1(11Z)) => 2-MLCL(10:0/0:0/16:1(11Z)/26:1(11Z)); enzyme: Cardiolipin-specific deacylase 1, mitochondrial; found in 2 microbes, among them Saccharomyces cerevisiae, Schizosaccharomyces pombe; source RHEA
CL(10:0/14:0/16:1(11Z)/28:0) => 2-MLCL(10:0/0:0/16:1(11Z)/28:0); enzyme: Cardiolipin-specific deacylase 1, mitochondrial; found in 2 microbes, among them Saccharomyces cerevisiae, Schizosaccharomyces pombe; source RHEA
CL(10:0/14:0/16:1(11Z)/28:1(11Z)) => 2-MLCL(10:0/0:0/16:1(11Z)/28:1(11Z)); enzyme: Cardiolipin-specific deacylase 1, mitochondrial; found in 2 microbes, among them Saccharomyces cerevisiae, Schizosaccharomyces pombe; source RHEA
CL(10:0/14:0/16:1(11Z)/30:0) => 2-MLCL(10:0/0:0/16:1(11Z)/30:0); enzyme: Cardiolipin-specific deacylase 1, mitochondrial; found in 2 microbes, among them Saccharomyces cerevisiae, Schizosaccharomyces pombe; source RHEA
CL(10:0/14:0/16:1(9Z)/20:0) => 2-MLCL(10:0/0:0/16:1(9Z)/20:0); enzyme: Cardiolipin-specific deacylase 1, mitochondrial; found in 2 microbes, among them Saccharomyces cerevisiae, Schizosaccharomyces pombe; source RHEA
CL(10:0/14:0/16:1(9Z)/20:1(11Z)) => 2-MLCL(10:0/0:0/16:1(9Z)/20:1(11Z)); enzyme: Cardiolipin-specific deacylase 1, mitochondrial; found in 2 microbes, among them Saccharomyces cerevisiae, Schizosaccharomyces pombe; source RHEA
CL(10:0/14:0/16:1(9Z)/20:1(13Z)) => 2-MLCL(10:0/0:0/16:1(9Z)/20:1(13Z)); enzyme: Cardiolipin-specific deacylase 1, mitochondrial; found in 2 microbes, among them Saccharomyces cerevisiae, Schizosaccharomyces pombe; source RHEA
CL(10:0/14:0/16:1(9Z)/22:0) => 2-MLCL(10:0/0:0/16:1(9Z)/22:0); enzyme: Cardiolipin-specific deacylase 1, mitochondrial; found in 2 microbes, among them Saccharomyces cerevisiae, Schizosaccharomyces pombe; source RHEA
CL(10:0/14:0/16:1(9Z)/22:1(11Z)) => 2-MLCL(10:0/0:0/16:1(9Z)/22:1(11Z)); enzyme: Cardiolipin-specific deacylase 1, mitochondrial; found in 2 microbes, among them Saccharomyces cerevisiae, Schizosaccharomyces pombe; source RHEA
CL(10:0/14:0/16:1(9Z)/22:1(9Z)) => 2-MLCL(10:0/0:0/16:1(9Z)/22:1(9Z)); enzyme: Cardiolipin-specific deacylase 1, mitochondrial; found in 2 microbes, among them Saccharomyces cerevisiae, Schizosaccharomyces pombe; source RHEA
CL(10:0/14:0/16:1(9Z)/24:0) => 2-MLCL(10:0/0:0/16:1(9Z)/24:0); enzyme: Cardiolipin-specific deacylase 1, mitochondrial; found in 2 microbes, among them Saccharomyces cerevisiae, Schizosaccharomyces pombe; source RHEA
CL(10:0/14:0/16:1(9Z)/24:1(11Z)) => 2-MLCL(10:0/0:0/16:1(9Z)/24:1(11Z)); enzyme: Cardiolipin-specific deacylase 1, mitochondrial; found in 2 microbes, among them Saccharomyces cerevisiae, Schizosaccharomyces pombe; source RHEA
CL(10:0/14:0/16:1(9Z)/24:1(9Z)) => 2-MLCL(10:0/0:0/16:1(9Z)/24:1(9Z)); enzyme: Cardiolipin-specific deacylase 1, mitochondrial; found in 2 microbes, among them Saccharomyces cerevisiae, Schizosaccharomyces pombe; source RHEA
CL(10:0/14:0/16:1(9Z)/26:0) => 2-MLCL(10:0/0:0/16:1(9Z)/26:0); enzyme: Cardiolipin-specific deacylase 1, mitochondrial; found in 2 microbes, among them Saccharomyces cerevisiae, Schizosaccharomyces pombe; source RHEA
CL(10:0/14:0/16:1(9Z)/26:1(11Z)) => 2-MLCL(10:0/0:0/16:1(9Z)/26:1(11Z)); enzyme: Cardiolipin-specific deacylase 1, mitochondrial; found in 2 microbes, among them Saccharomyces cerevisiae, Schizosaccharomyces pombe; source RHEA
CL(10:0/14:0/16:1(9Z)/28:0) => 2-MLCL(10:0/0:0/16:1(9Z)/28:0); enzyme: Cardiolipin-specific deacylase 1, mitochondrial; found in 2 microbes, among them Saccharomyces cerevisiae, Schizosaccharomyces pombe; source RHEA
CL(10:0/14:0/16:1(9Z)/28:1(11Z)) => 2-MLCL(10:0/0:0/16:1(9Z)/28:1(11Z)); enzyme: Cardiolipin-specific deacylase 1, mitochondrial; found in 2 microbes, among them Saccharomyces cerevisiae, Schizosaccharomyces pombe; source RHEA
CL(10:0/14:0/16:1(9Z)/30:0) => 2-MLCL(10:0/0:0/16:1(9Z)/30:0); enzyme: Cardiolipin-specific deacylase 1, mitochondrial; found in 2 microbes, among them Saccharomyces cerevisiae, Schizosaccharomyces pombe; source RHEA
CL(10:0/14:0/18:0/18:0) => 2-MLCL(10:0/0:0/18:0/18:0); enzyme: Cardiolipin-specific deacylase 1, mitochondrial; found in 2 microbes, among them Saccharomyces cerevisiae, Schizosaccharomyces pombe; source RHEA
CL(10:0/14:0/18:0/18:1(11Z)) => 2-MLCL(10:0/0:0/18:0/18:1(11Z)); enzyme: Cardiolipin-specific deacylase 1, mitochondrial; found in 2 microbes, among them Saccharomyces cerevisiae, Schizosaccharomyces pombe; source RHEA
CL(10:0/14:0/18:0/18:1(9Z)) => 2-MLCL(10:0/0:0/18:0/18:1(9Z)); enzyme: Cardiolipin-specific deacylase 1, mitochondrial; found in 2 microbes, among them Saccharomyces cerevisiae, Schizosaccharomyces pombe; source RHEA
CL(10:0/14:0/18:0/20:0) => 2-MLCL(10:0/0:0/18:0/20:0); enzyme: Cardiolipin-specific deacylase 1, mitochondrial; found in 2 microbes, among them Saccharomyces cerevisiae, Schizosaccharomyces pombe; source RHEA
CL(10:0/14:0/18:0/20:1(11Z)) => 2-MLCL(10:0/0:0/18:0/20:1(11Z)); enzyme: Cardiolipin-specific deacylase 1, mitochondrial; found in 2 microbes, among them Saccharomyces cerevisiae, Schizosaccharomyces pombe; source RHEA
CL(10:0/14:0/18:0/20:1(13Z)) => 2-MLCL(10:0/0:0/18:0/20:1(13Z)); enzyme: Cardiolipin-specific deacylase 1, mitochondrial; found in 2 microbes, among them Saccharomyces cerevisiae, Schizosaccharomyces pombe; source RHEA
CL(10:0/14:0/18:0/22:0) => 2-MLCL(10:0/0:0/18:0/22:0); enzyme: Cardiolipin-specific deacylase 1, mitochondrial; found in 2 microbes, among them Saccharomyces cerevisiae, Schizosaccharomyces pombe; source RHEA
CL(10:0/14:0/18:0/22:1(11Z)) => 2-MLCL(10:0/0:0/18:0/22:1(11Z)); enzyme: Cardiolipin-specific deacylase 1, mitochondrial; found in 2 microbes, among them Saccharomyces cerevisiae, Schizosaccharomyces pombe; source RHEA
CL(10:0/14:0/18:0/22:1(9Z)) => 2-MLCL(10:0/0:0/18:0/22:1(9Z)); enzyme: Cardiolipin-specific deacylase 1, mitochondrial; found in 2 microbes, among them Saccharomyces cerevisiae, Schizosaccharomyces pombe; source RHEA
CL(10:0/14:0/18:0/24:0) => 2-MLCL(10:0/0:0/18:0/24:0); enzyme: Cardiolipin-specific deacylase 1, mitochondrial; found in 2 microbes, among them Saccharomyces cerevisiae, Schizosaccharomyces pombe; source RHEA
CL(10:0/14:0/18:0/24:1(11Z)) => 2-MLCL(10:0/0:0/18:0/24:1(11Z)); enzyme: Cardiolipin-specific deacylase 1, mitochondrial; found in 2 microbes, among them Saccharomyces cerevisiae, Schizosaccharomyces pombe; source RHEA
CL(10:0/14:0/18:0/24:1(9Z)) => 2-MLCL(10:0/0:0/18:0/24:1(9Z)); enzyme: Cardiolipin-specific deacylase 1, mitochondrial; found in 2 microbes, among them Saccharomyces cerevisiae, Schizosaccharomyces pombe; source RHEA
CL(10:0/14:0/18:0/26:0) => 2-MLCL(10:0/0:0/18:0/26:0); enzyme: Cardiolipin-specific deacylase 1, mitochondrial; found in 2 microbes, among them Saccharomyces cerevisiae, Schizosaccharomyces pombe; source RHEA
CL(10:0/14:0/18:0/26:1(11Z)) => 2-MLCL(10:0/0:0/18:0/26:1(11Z)); enzyme: Cardiolipin-specific deacylase 1, mitochondrial; found in 2 microbes, among them Saccharomyces cerevisiae, Schizosaccharomyces pombe; source RHEA
CL(10:0/14:0/18:0/28:0) => 2-MLCL(10:0/0:0/18:0/28:0); enzyme: Cardiolipin-specific deacylase 1, mitochondrial; found in 2 microbes, among them Saccharomyces cerevisiae, Schizosaccharomyces pombe; source RHEA
CL(10:0/14:0/18:0/28:1(11Z)) => 2-MLCL(10:0/0:0/18:0/28:1(11Z)); enzyme: Cardiolipin-specific deacylase 1, mitochondrial; found in 2 microbes, among them Saccharomyces cerevisiae, Schizosaccharomyces pombe; source RHEA
CL(10:0/14:0/18:0/30:0) => 2-MLCL(10:0/0:0/18:0/30:0); enzyme: Cardiolipin-specific deacylase 1, mitochondrial; found in 2 microbes, among them Saccharomyces cerevisiae, Schizosaccharomyces pombe; source RHEA
CL(10:0/14:0/18:1(11Z)/18:1(11Z)) => 2-MLCL(10:0/0:0/18:1(11Z)/18:1(11Z)); enzyme: Cardiolipin-specific deacylase 1, mitochondrial; found in 2 microbes, among them Saccharomyces cerevisiae, Schizosaccharomyces pombe; source RHEA
CL(10:0/14:0/18:1(11Z)/18:1(9Z)) => 2-MLCL(10:0/0:0/18:1(11Z)/18:1(9Z)); enzyme: Cardiolipin-specific deacylase 1, mitochondrial; found in 2 microbes, among them Saccharomyces cerevisiae, Schizosaccharomyces pombe; source RHEA
CL(10:0/14:0/18:1(11Z)/20:0) => 2-MLCL(10:0/0:0/18:1(11Z)/20:0); enzyme: Cardiolipin-specific deacylase 1, mitochondrial; found in 2 microbes, among them Saccharomyces cerevisiae, Schizosaccharomyces pombe; source RHEA
CL(10:0/14:0/18:1(11Z)/20:1(11Z)) => 2-MLCL(10:0/0:0/18:1(11Z)/20:1(11Z)); enzyme: Cardiolipin-specific deacylase 1, mitochondrial; found in 2 microbes, among them Saccharomyces cerevisiae, Schizosaccharomyces pombe; source RHEA
CL(10:0/14:0/18:1(11Z)/20:1(13Z)) => 2-MLCL(10:0/0:0/18:1(11Z)/20:1(13Z)); enzyme: Cardiolipin-specific deacylase 1, mitochondrial; found in 2 microbes, among them Saccharomyces cerevisiae, Schizosaccharomyces pombe; source RHEA
CL(10:0/14:0/18:1(11Z)/22:0) => 2-MLCL(10:0/0:0/18:1(11Z)/22:0); enzyme: Cardiolipin-specific deacylase 1, mitochondrial; found in 2 microbes, among them Saccharomyces cerevisiae, Schizosaccharomyces pombe; source RHEA
CL(10:0/14:0/18:1(11Z)/22:1(11Z)) => 2-MLCL(10:0/0:0/18:1(11Z)/22:1(11Z)); enzyme: Cardiolipin-specific deacylase 1, mitochondrial; found in 2 microbes, among them Saccharomyces cerevisiae, Schizosaccharomyces pombe; source RHEA
CL(10:0/14:0/18:1(11Z)/22:1(9Z)) => 2-MLCL(10:0/0:0/18:1(11Z)/22:1(9Z)); enzyme: Cardiolipin-specific deacylase 1, mitochondrial; found in 2 microbes, among them Saccharomyces cerevisiae, Schizosaccharomyces pombe; source RHEA
CL(10:0/14:0/18:1(11Z)/24:0) => 2-MLCL(10:0/0:0/18:1(11Z)/24:0); enzyme: Cardiolipin-specific deacylase 1, mitochondrial; found in 2 microbes, among them Saccharomyces cerevisiae, Schizosaccharomyces pombe; source RHEA
CL(10:0/14:0/18:1(11Z)/24:1(11Z)) => 2-MLCL(10:0/0:0/18:1(11Z)/24:1(11Z)); enzyme: Cardiolipin-specific deacylase 1, mitochondrial; found in 2 microbes, among them Saccharomyces cerevisiae, Schizosaccharomyces pombe; source RHEA
CL(10:0/14:0/18:1(11Z)/24:1(9Z)) => 2-MLCL(10:0/0:0/18:1(11Z)/24:1(9Z)); enzyme: Cardiolipin-specific deacylase 1, mitochondrial; found in 2 microbes, among them Saccharomyces cerevisiae, Schizosaccharomyces pombe; source RHEA
CL(10:0/14:0/18:1(11Z)/26:0) => 2-MLCL(10:0/0:0/18:1(11Z)/26:0); enzyme: Cardiolipin-specific deacylase 1, mitochondrial; found in 2 microbes, among them Saccharomyces cerevisiae, Schizosaccharomyces pombe; source RHEA
CL(10:0/14:0/18:1(11Z)/26:1(11Z)) => 2-MLCL(10:0/0:0/18:1(11Z)/26:1(11Z)); enzyme: Cardiolipin-specific deacylase 1, mitochondrial; found in 2 microbes, among them Saccharomyces cerevisiae, Schizosaccharomyces pombe; source RHEA
CL(10:0/14:0/18:1(11Z)/28:0) => 2-MLCL(10:0/0:0/18:1(11Z)/28:0); enzyme: Cardiolipin-specific deacylase 1, mitochondrial; found in 2 microbes, among them Saccharomyces cerevisiae, Schizosaccharomyces pombe; source RHEA
CL(10:0/14:0/18:1(11Z)/28:1(11Z)) => 2-MLCL(10:0/0:0/18:1(11Z)/28:1(11Z)); enzyme: Cardiolipin-specific deacylase 1, mitochondrial; found in 2 microbes, among them Saccharomyces cerevisiae, Schizosaccharomyces pombe; source RHEA
CL(10:0/14:0/18:1(11Z)/30:0) => 2-MLCL(10:0/0:0/18:1(11Z)/30:0); enzyme: Cardiolipin-specific deacylase 1, mitochondrial; found in 2 microbes, among them Saccharomyces cerevisiae, Schizosaccharomyces pombe; source RHEA
CL(10:0/14:0/18:1(9Z)/18:1(11Z)) => 2-MLCL(10:0/0:0/18:1(9Z)/18:1(11Z)); enzyme: Cardiolipin-specific deacylase 1, mitochondrial; found in 2 microbes, among them Saccharomyces cerevisiae, Schizosaccharomyces pombe; source RHEA

Reaction type: Deacylation